Protein lipoylation via endogenous pathway in Parvibaculum lavamentivorans (strain DS-1 / DSM 13023 / NCIMB 13966)

Class: Protein modification

Sub-pathway: protein N(6)-(lipoyl)lysine from octanoyl-[acyl-carrier-protein]
Step 1 of 2: Octanoyltransferase, gene lipB (Plav_2774), UniProt A7HWU9, EC 2.3.1.181
  octanoyl-[ACP] + L-lysyl-[protein] = N(6)-octanoyl-L-lysyl-[protein] + holo-[ACP] + H(+) [RHEA:17665]
  Location: Cytoplasm
  Evidence for the pathway: by sequence model
Step 2 of 2: Lipoyl synthase, gene lipA (Plav_3136), UniProt A7HXW0, EC 2.8.1.8
  [[Fe-S] cluster scaffold protein carrying a second [4Fe-4S](2+) cluster] + N(6)-octanoyl-L-lysyl-[protein] + 2 oxidized [2Fe-2S]-[ferredoxin] + 2 S-adenosyl-L-methionine + 4 H(+) = [[Fe-S] cluster scaffold protein] + N(6)-[(R)-dihydrolipoyl]-L-lysyl-[protein] + 4 Fe(3+) + 2 hydrogen sulfide + 2 5'-deoxyadenosine + 2 L-methionine + 2 reduced [2Fe-2S]-[ferredoxin] [RHEA:16585]
  Cofactors: [4Fe-4S] cluster
  Location: Cytoplasm
  Function: Catalyzes the radical-mediated insertion of two sulfur atoms into the C-6 and C-8 positions of the octanoyl moiety bound to the lipoyl domains of lipoate-dependent enzymes, thereby converting the octanoylated domains into lipoylated derivatives.
  Evidence for the pathway: by sequence model
